A KEGG ortholog group

[Pathways]
FoxO signaling pathway (map04068)
Autophagy - animal (map04140)
mTOR signaling pathway (map04150)
PI3K-Akt signaling pathway (map04151)
AMPK signaling pathway (map04152)
Longevity regulating pathway (map04211)
Longevity regulating pathway - multiple species (map04213)
Axon regeneration (map04361)
Apelin signaling pathway (map04371)
Tight junction (map04530)
Circadian rhythm (map04710)
Thermogenesis (map04714)
Insulin signaling pathway (map04910)
Adipocytokine signaling pathway (map04920)
Oxytocin signaling pathway (map04921)
Glucagon signaling pathway (map04922)
Insulin resistance (map04931)
Non-alcoholic fatty liver disease (map04932)
Alcoholic liver disease (map04936)
Hypertrophic cardiomyopathy (map05410)
Fluid shear stress and atherosclerosis (map05418)

[Functional classification]
KEGG Orthology (KO) > Brite Hierarchies > Protein families: metabolism > Protein kinases
KEGG Orthology (KO) > Brite Hierarchies > Protein families: genetic information processing > Membrane trafficking
KEGG Orthology (KO) > Brite Hierarchies > Protein families: genetic information processing > Mitochondrial biogenesis
Enzymes > 2. Transferases > 2.7  Transferring phosphorus-containing groups > 2.7.11  Protein-serine/threonine kinases > 2.7.11.31  [hydroxymethylglutaryl-CoA reductase (NADPH)] kinase
Protein kinases > Serine/threonine kinases: CAMK group > CAMKL family
Membrane trafficking > Autophagy > Other autophagy associated proteins > Others
Mitochondrial biogenesis > Mitochondrial quality control factors > Regulator of mitochondrial biogenesis > Other regulator of mitochondrial biogenesis
Mitochondrial biogenesis > Mitochondrial quality control factors > Mitophagy factors > Other mitophagy factors

Name of this ortholog: 5'-AMP-activated protein kinase, catalytic alpha subunit
KEGG ortholog K07198
Symbol: PRKAA, AMPK
EC: 2.7.11.31

[Genes in model organisms]
Homo sapiens (human): PRKAA1, PRKAA2
Mus musculus (house mouse): Prkaa1, Prkaa2
Drosophila melanogaster (fruit fly): AMPKalpha
Caenorhabditis elegans (nematode): aak-1, aak-2
Arabidopsis thaliana (thale cress): KIN10, CIPK1, KIN11, SnRK1.3, CIPK20
Rattus norvegicus (rat): Prkaa1, Prkaa2
Danio rerio (zebrafish): prkaa1, prkaa2
Oryza sativa japonica (Japanese rice): CIPK1, CIPK5, OsJ_10438, CIPK10, CIPK17, CIPK18, OSK1, 4342639, CIPK21, CIPK2, OsJ_27714, CIPK15, CIPK14

[Cross-references]
GO: 0047322
TC: 8.A.104.1

[References]
Jones RG et al. AMP-activated protein kinase induces a p53-dependent metabolic checkpoint. Mol Cell 18:283-93 (2005) doi:10.1016/j.molcel.2005.03.027
Stapleton D et al. Mammalian AMP-activated protein kinase subfamily. J Biol Chem 271:611-4 (1996) PMID:8557660
